NEK11 (NIMA related kinase 11)
Homo sapiens, PhosphoSitePlus regulatory sites

Protein type: EC 2.7.11.1; KINASE; Kinase, protein; Nucleolus; Protein kinase, Other; Protein kinase, Ser/Thr (non-receptor)
UniProt: Q8NG66

Modified sites with a known effect (1):
- S273 phosphorylation: SMLNKNPsLRPSAIE | domain Pkinase | function: enzymatic activity, induced | PMID 19734889
